Candidate Homo sapiens genes, from OCR of the figure and alias matching: TBK1, MAVS, TRAF6, IRF3, IRF7

Caption: Schematic model of the immune evasion mechanism mediated by ASFV pC147L. ASFV pC147L disrupted the assembly of the MAVS-TRAF6 complex, thereby inhibiting the production of IFN-β induced by the RLR pathway
Paper: African swine fever virus pC147L inhibits retinoic acid-inducible gene I-like receptors pathway via targeting MAVS-TRAF6 complex. Jiaxuan Lv, et al. Vet Res. 2026 Mar 23;57(NA). PMC13126741, F7
Pathway figure: Immune evasion mechanism mediated by ASFV pC147L
